MNXR152961: Anhydrous-N-Acetylmuramyl-tripeptide amidase

Reaction: L-alanyl-gamma-D-glutamyl-meso-2,6-diaminoheptanedioate + 1,6-anhydrous-N-Acetylmuramate = H(+) + 1,6-anhydrous-N-Acetylmuramyl-tripeptide + H2O
Mass and charge balanced.
Compounds:
- L-alanyl-gamma-D-glutamyl-meso-2,6-diaminoheptanedioate (MNXM1107671; chebi:138879), C15H26N4O8, charge 0, SMILES C[C@H](N)C(=O)N[C@H](CCC(=O)N[C@@H](CCC[C@@H](N)C(=O)O)C(=O)O)C(=O)O
- 1,6-anhydrous-N-Acetylmuramate (MNXM90585; biggM:anhm), C11H16NO7, charge -1, SMILES CC(=O)NC1=COC(CO)C(O)C1OC(C)C(=O)[O-]
- H(+) (MNXM1; mnx:PROTON), H, charge 1, SMILES [H+]
- 1,6-anhydrous-N-Acetylmuramyl-tripeptide (MNXM734072; biggM:anhm3p), C26H39N5O14, charge -2, SMILES CC(=O)NC1=COC(CO)C(O)C1OC(C)C(=O)NC(C)C(=O)NC(CCC(=O)[O-])C(=O)NC(CCCC([NH3+])C(=O)[O-])C(=O)[O-]
- H2O (WATER; mnx:WATER), H2O, charge 0, SMILES [H]O[H]

The same reaction in each source database:
- BiGG AM3PA (Anhydrous-N-Acetylmuramyl-tripeptide amidase): L-alanine-D-glutamate-meso-2,6-diaminoheptanedioate + 1,6-anhydrous-N-Acetylmuramate = 1,6-anhydrous-N-Acetylmuramyl-tripeptide + H2O H2O
